Text mining of the figure suggests these Homo sapiens genes: HP, NOD2, ULK1, ATG7, MYD88, TRAF6, NLRP3, CDX2, IL1B, MUC2

Caption: The uncommon structure and weak biological activation of H. pylori LPS leads to the inefficient activation of NF-κB and production of low levels of proinflammatory molecules. On the other hand, H. pylori activates NOD2 and ATG16L1 to activate autophagy, and the process of autophagosome formation results in the endocytosis of MHC II and inhibition of NF-κB. The disequilibrium between inflammation and autophagy (the latter is relatively enhanced by H. pylori infection) may have a key role in the formation of tolerogenic semi-mature DCs. Moreover, NOD2 forms trimers with p38 and hnRNP-A1, and the latter subsequently enters the nucleus to stimulate IL-10 transcription. IL-10 and TGF-β are required for the activation of the Smad signaling pathway and downstream protective mechanisms, including the inhibition of TLR expression and the NK-κB signaling pathway and the induction of CDX2 production and MUC2 transcription. In addition, NLRP3 and IL-18 are indispensable for the protective effect of H. pylori on experimental colitis. Due to the NF-κB-independent production mechanism, pro-IL-18 is stably expressed in the cytoplasm and is effectively produced by activated NLRP3 and caspase-1 after H. pylori infection
Paper: Helicobacter pylori infection and inflammatory bowel disease: a crosstalk between upper and lower digestive tract. Yang Yu, et al. Cell Death Dis. 2018 Oct;9(10):961. PMC6148320, F2
Pathway figure: Helicobacter pylori infection and inflammatory bowel disease
